A Proposed Model of the Endosomal Trafficking of  Receptors and the Role of FYVE1 in Recruiting Ubiquitylated PYL4.Ubiquitylation of PYL4 in the plasma membrane by RSL1 acts as a trigger for endocytosis
FYVE1/FREE1 Interacts with the PYL4 ABA Receptor and Mediates Its Delivery to the Vacuolar Degradation Pathway. Borja Belda-Palazon, et al. Plant Cell. 2016 Sep;28(9):2291-2311. PMC5059795, F8

A Proposed Model of the Endosomal Trafficking of Receptors and the Role of FYVE1 in Recruiting Ubiquitylated PYL4.Ubiquitylation of PYL4 in the plasma membrane by RSL1 acts as a trigger for endocytosis. FYVE1 recognizes ubiquitylated PYL4 in the RSL1-PYL4 complex and recruits it to the ESCRT pathway, promoting degradative sorting of PYL4 at /. gain competence to fuse with the vacuole, where the RSL1-PYL4 complex is degraded. fyve1 mutants are impaired in the targeting of PYL4 to the / for vacuolar degradation, which increases the half-life of PYL4 and leads to an enhanced response to . Our model predicts that the ESCRT machinery is required for the turnover of receptors; hence, additional ESCRT components participate in degradative sorting of receptors. The possible participation of deubiquitinating enzymes (DUBs) in this pathway as well as the pharmacological interference with , , , E64, and at different steps of endocytosis, endosomal trafficking, and vacuolar degradation is indicated.
